MNXR187837: protein-serine/threonine phosphatase

Reaction: Protein-Ser-or-Thr-phosphate + H2O = Protein-L-serine-or-L-threonine + phosphate
Mass and charge balanced.
Compounds:
- Protein-Ser-or-Thr-phosphate (MNXM1091368; seedM:cpd36118), C3H4NO5P*3, charge -1, SMILES [*][NH2+][C@H](C([*])=O)C([*])OP(=O)([O-])[O-]
- H2O (WATER; mnx:WATER), H2O, charge 0, SMILES [H]O[H]
- Protein-L-serine-or-L-threonine (MNXM1091480; seedM:cpd37209), C3H5NO2*3, charge 1, SMILES [*][NH2+][C@H](C([*])=O)C([*])O
- phosphate (MNXM9; chebi:43474), HO4P, charge -2, SMILES [H]OP(=O)([O-])[O-]
EC numbers: 3.1.3.16 (protein-serine/threonine phosphatase)

The same reaction in each source database:
- ModelSEED rxn48155: H2O + Protein-Ser-or-Thr-phosphate = Phosphate + Protein-L-serine-or-L-threonine
